One subsystem of iYali, a genome-scale metabolic model of Yarrowia lipolytica: 5 reactions and 13 genes.

- UDP-N-acetyl-alpha-D-glucosamine => chitin + H+ + UDP in the cytoplasm. chitin synthase (EC 2.4.1.16), encoded by YALI0B16324g or YALI0C24354g or YALI0D03179g or YALI0D25938g or YALI0E10417g or YALI0E22198g or YALI0F28655g. PMID 16408321.
- chitin [cytoplasm] + H2O [cytoplasm] => acetate [cytoplasm] + chitosan [cell envelope] + H+ [cytoplasm]. chitin deacetylase (EC 3.5.1.41), encoded by YALI0F30833g. Reaction included due to orthology and bidirectional BLAST with S. cerevisiae gene, added by getModelFromHomology
- D-glucosamine + ATP => ADP + alpha-D-glucosamine 6-phosphate + H+ in the cytoplasm. ATP:D-glucosamine 6-phosphotransferase (EC 2.7.1.1), encoded by YALI0B22308g or YALI0E15488g or YALI0E20207g. Reaction included from KEGG
- acetyl-CoA + alpha-D-glucosamine 6-phosphate <=> CoA + H+ + N-acetyl-D-glucosamine 6-phosphate in the cytoplasm. N-acetylglucosamine-6-phosphate synthase (EC 2.3.1.4), encoded by YALI0D20152g. PMID 9867860. Identified by MENECO to produce biomass components
- H2O + N-acetyl-D-glucosamine 6-phosphate => acetate + alpha-D-glucosamine 6-phosphate in the cytoplasm. N-Acetyl-D-glucosamine-6-phosphate amidohydrolase (EC 3.5.1.25), encoded by YALI0E20163g. Reaction included from KEGG

Subsystem: Amino sugar and nucleotide sugar metabolism